ace-3, Protein ACE-3 (Caenorhabditis elegans)
=============================================

Lipid-related gene in the LIPID MAPS Proteome Database (LMP008154). Gene ID 175076. UniProt Q9U295.

Synonyms: CELE_Y48B6A.8
GO function: acetylcholinesterase activity (IDA); cholinesterase activity (IBA); protein dimerization activity (IPI)
GO process: acetylcholine catabolic process (IDA); acetylcholine catabolic process in synaptic cleft (IC); choline metabolic process (IBA); hatching (IGI); multicellular organismal movement (IGI); nematode larval development (IGI); regulation of backward locomotion (IGI); synaptic transmission, cholinergic (IBA)
Domains: Alpha/Beta hydrolase fold; Carboxylesterase type B, active site; Carboxylesterase type B, conserved site; Carboxylesterase, type B; Cholinesterase